Organism: Homo sapiens
Modification: phosphorylation

Substrates and sites (the sources may list a subunit or partner of the modifying enzyme):
- MARK2: Ser212 [HPRD, PhosphoSite, REACH, RLIMS-P, SIGNOR, Sparser; PMID 16257959, 28236972, 32471307, 18424437]
- MCL1: Ser121 [PhosphoSite]; Ser159 [HPRD, KEA, PhosphoSite, REACH, RLIMS-P, SIGNOR, Sparser, phosphoELM; PMID 16543145, 17463001, 22024133, 22751450, 24327018, 24681994, 24779770, 26822034, 27349166, 27517746, 28053206, 28404959, 29795376, 32276600, 32352219, 33391472, 33572534]; Thr163 [HPRD, KEA, PhosphoSite, Sparser, phosphoELM; PMID 16543145, 15241487, 28404959]
- MITF: Ser292 [HPRD, KEA; PMID 10587587]; Ser298 [HPRD, KEA, PhosphoSite; PMID 10587587]; Ser374 [HPRD, KEA; PMID 10587587]; Ser383 [HPRD, KEA; PMID 10587587]; Ser397 [PhosphoSite]; Ser398 [HPRD, KEA; PMID 10587587]; Ser399 [HPRD, KEA, PhosphoSite, phosphoELM; PMID 10587587]; Ser401 [PhosphoSite]; Ser405 [HPRD, PhosphoSite, REACH, RLIMS-P, SIGNOR, Sparser; PMID 10587587, 21838918, 29803170, 33332393, 25605940]
- MNX1: Ser77 [SIGNOR; PMID 24425879]; Ser79 [SIGNOR; PMID 24425879]
- MUC1: Ser227 [KEA; PMID 9819408]; Ser236 [KEA; PMID 9819408]; Ser245 [KEA; PMID 9819408]; Ser1227 [HPRD, KEA, PhosphoSite, SIGNOR, phosphoELM; PMID 9819408]
- MYBPC3: Ser133 [PhosphoSite]; Ser304 [PhosphoSite]
- MYC: Thr58 [BEL-Large-Corpus, KEA, PhosphoNetworks, PhosphoSite, REACH, RLIMS-P, SIGNOR, Sparser, phosphoELM; PMID 11018017, 14563837, 15150404, 17081983, 17570479, 15212693, 16023596, 16855632, 18408012, 18463697, 18679417, 20543859, 20604938, 21113395, 21646472, 21793804, 22461507, 22481935, 22735579, 22893788, 23300995, 23668310, 23964270, 24265759, 24662831, 24703688, 25333250, 25647305, 26644860, 26751215, 27684546, 27923829, 29105817, 29229669, 29258530, 30003124, 30037819, 30914792, 31311847, 31638140, 32102485, 32365809, 32434218, 33012625, 33375682, 33541412, 33568357, 33627622, 34064895, 34289988]; Ser62 [KEA, PhosphoSite, REACH; PMID 17570479, 26751215, 29258530]
- MYCL: Ser38 [PhosphoSite]; Ser42 [PhosphoSite]; Ser68 [PhosphoSite]; Ser72 [PhosphoSite]
- MYCN: Thr58 [KEA, PhosphoSite, REACH, SIGNOR, Sparser; PMID 17570479, 20530674, 21885865, 22789543, 27728805, 31452837, 33981003]
- MYLK: Ser16 [KEA; PMID 11964068]; Ser1776 [HPRD, PhosphoSite, phosphoELM]
- MYOCD: Ser451 [HPRD, KEA, SIGNOR; PMID 16141410]; Ser455 [HPRD, KEA, SIGNOR; PMID 16141410]; Ser459 [HPRD, KEA, SIGNOR; PMID 16141410]; Ser463 [SIGNOR; PMID 16141410]; Ser626 [HPRD, KEA, SIGNOR; PMID 16141410]; Ser630 [HPRD, KEA, SIGNOR; PMID 16141410]; Ser634 [HPRD, KEA, SIGNOR; PMID 16141410]; Ser638 [SIGNOR; PMID 16141410]
- NACA: Thr159 [KEA, phosphoELM; PMID 15005626]; Thr159 [KEA, phosphoELM; PMID 15005626]; Thr869 [HPRD, PhosphoSite, phosphoELM]; Thr2022 [PhosphoSite, SIGNOR; PMID 15005626]
- NBR1: Thr586 [PhosphoSite, SIGNOR; PMID 24879152]
- NEFH: Ser503 [HPRD, PhosphoSite, SIGNOR; PMID 12130654]
- NFE2L1: Ser379 [PhosphoSite, SIGNOR; PMID 23623971]
- NFE2L2: Ser344 [PhosphoSite, REACH, Sparser; PMID 32882952, 33375248]; Ser347 [PhosphoSite, REACH, Sparser; PMID 23025925, 29261130, 29775963, 32882952, 33243626, 33375248]
- NFKB1: Ser900 [HPRD, KEA, PhosphoSite; PMID 11425860]; Ser903 [KEA, PhosphoSite, REACH, SIGNOR, Sparser, phosphoELM; PMID 12871932, 17693123, 24618402, 26999213]; Ser904 [HPRD, KEA, PhosphoNetworks, PhosphoSite, phosphoELM; PMID 11425860, 18669648, 12871932]; Ser907 [KEA, PhosphoSite, REACH, SIGNOR, Sparser, phosphoELM; PMID 12871932, 24618402, 26999213]; Ser908 [HPRD, KEA, PhosphoSite, phosphoELM; PMID 11425860, 18669648, 12871932]
- NFKB2: Ser222 [HPRD, PhosphoSite, REACH, RLIMS-P, Sparser, phosphoELM; PMID 20513428]; Ser707 [PhosphoSite, REACH, SIGNOR; PMID 26999213]; Ser711 [PhosphoSite, REACH, SIGNOR; PMID 26999213]
- NIFK: Ser230 [HPRD, KEA, PhosphoSite, phosphoELM; PMID 16244663]; Thr234 [BEL-Large-Corpus, HPRD, KEA, PhosphoNetworks, PhosphoSite, SIGNOR, phosphoELM; PMID 11342549, 16244663, 16565220, 17081983, 15212693]
- NOTCH2: Thr2068 [HPRD, KEA, SIGNOR; PMID 12794074]; Ser2070 [HPRD, KEA, PhosphoSite, SIGNOR, phosphoELM; PMID 15302935, 18669648, 20068231, 12794074]; Thr2074 [HPRD, KEA, PhosphoSite, SIGNOR, phosphoELM; PMID 12794074, 18669648]; Ser2093 [HPRD, KEA, PhosphoSite, SIGNOR; PMID 12794074]
- NR1D1: Ser55 [PhosphoSite, SIGNOR; PMID 16484495]; Ser59 [PhosphoSite, SIGNOR; PMID 16484495]
- NR3C1: Ser404 [NCI-PID, PhosphoSite, REACH, SIGNOR, Sparser; PMID 18838540, 20849387, 32272677]
- OGT: Ser3 [PhosphoSite]; Ser4 [PhosphoSite]
- OSBP2: Ser762 [PhosphoSite]; Ser763 [PhosphoSite]; Ser766 [PhosphoSite]; Ser768 [PhosphoSite]
- PAX3: Ser197 [REACH, SIGNOR; PMID 22679108]; Ser201 [REACH, RLIMS-P, SIGNOR, Sparser; PMID 21440083, 22679108, 23058914, 24903325, 25821947, 27588498]; Ser205 [REACH, SIGNOR, Sparser; PMID 21440083, 22679108, 25821947]
- PDX1: Ser61 [SIGNOR; PMID 16407209]; Ser66 [SIGNOR; PMID 16407209]; Ser268 [SIGNOR; PMID 19833727]; Ser272 [SIGNOR; PMID 19833727]
- PGR: Ser164 [PhosphoSite]; Ser390 [PhosphoSite]; Ser554 [SIGNOR; PMID 23880761]
- PHLPP1: Ser1359 [PhosphoSite, SIGNOR; PMID 19797085]; Thr1363 [PhosphoSite, SIGNOR; PMID 19797085]; Ser1379 [PhosphoSite]; Ser1381 [PhosphoSite]
- PIAS1: Ser13 [PhosphoSite, REACH, SIGNOR; PMID 26157031]; Ser17 [PhosphoSite, SIGNOR; PMID 26157031]
- PICK1: Ser342 [PhosphoSite]; Ser415 [PhosphoSite]
- PKM: Thr328 [PhosphoSite, REACH; PMID 29262861]
- PPIF: Ser191 [PhosphoSite, SIGNOR; PMID 32814770]
- PPP1R16B: Ser333 [KEA; PMID 17609201]; Ser337 [KEA; PMID 17609201]
- PPP1R2: Thr73 [BEL-Large-Corpus, HPRD, KEA, PhosphoNetworks, PhosphoSite, SIGNOR, phosphoELM; PMID 11320080, 12761178, 15302935, 15212693]
- PRKAA1: Thr482 [PhosphoSite]; Ser486 [PhosphoSite]; Thr490 [PhosphoSite]
- PRKAR2A: Ser48 [KEA; PMID 6293815]
- PRKCE: Ser346 [HPRD, PhosphoSite, REACH, SIGNOR, Sparser; PMID 18604201, 20350291]
- PSEN1: Ser353 [HPRD, KEA, PhosphoNetworks, PhosphoSite, REACH, SIGNOR, Sparser, phosphoELM; PMID 11104755, 17360711, 21238544, 30790505]; Ser357 [HPRD, KEA, PhosphoSite, SIGNOR, Sparser, phosphoELM; PMID 11104755, 17360711, 30790505]
- PTEN: Ser362 [KEA, PhosphoSite, REACH, RLIMS-P, Sparser, phosphoELM; PMID 16107342, 23210979, 23379765, 25763354]; Thr366 [HPRD, KEA, PhosphoNetworks, PhosphoSite, REACH, RLIMS-P, SIGNOR, Sparser, phosphoELM; PMID 12297295, 16107342, 17570479, 22902055, 23210979, 23379765, 25763354, 26339505, 30026076, 31703360]
- PTTG1: Ser183 [PhosphoSite, SIGNOR; PMID 21757741]; Ser184 [PhosphoSite, SIGNOR; PMID 21757741]
- RAB11FIP5: Ser188 [PhosphoSite]; Thr276 [PhosphoSite]
- RAP1GAP: Ser525 [KEA, PhosphoNetworks, phosphoELM; PMID 14660640]; Ser589 [PhosphoSite, phosphoELM]
- RASSF1: Ser175 [PhosphoSite]; Ser178 [PhosphoSite]; Ser179 [PhosphoSite]; Ser182 [PhosphoSite]; Ser183 [PhosphoSite]
- RBM38: Ser195 [PhosphoSite, SIGNOR; PMID 24142875]
- RCAN1: Ser28 [HPRD, KEA; PMID 12063245, 19651622, 20068231]; Ser108 [HPRD, KEA; PMID 12063245, 19651622, 20068231, 17570479]; Ser163 [HPRD, KEA, PhosphoSite, REACH, SIGNOR, phosphoELM; PMID 12063245, 19651622, 20068231, 25753203]
- RELA: Thr254 [SIGNOR; PMID 22761446]; Ser468 [KEA, PhosphoSite, REACH, RLIMS-P, SIGNOR, Sparser, phosphoELM; PMID 15280197, 15465828, 16407239, 17183360, 18201972, 19345186, 19997086, 20537194, 21170083, 21194439, 21660967, 25629551, 30980866, 33459422]
- RELB: Ser573 [PhosphoSite, REACH, RLIMS-P, Sparser; PMID 21217772, 29358699, 32231133]
- RFX1: Ser120 [PhosphoSite]; Thr124 [PhosphoSite]
- RICTOR: Ser1235 [PhosphoSite, REACH, Sparser; PMID 21343617, 21981278, 25880554, 34250734]; Thr1695 [PhosphoSite, SIGNOR; PMID 25897075]
- ROR2: Ser864 [SIGNOR; PMID 21078818]
- RPTOR: Ser722 [PhosphoSite]; Ser792 [PhosphoSite]; Ser859 [PhosphoSite]; Ser863 [PhosphoSite]; Ser877 [PhosphoSite]
- RXRA: Ser49 [PhosphoSite, SIGNOR, Sparser; PMID 29137318]; Ser66 [PhosphoSite, SIGNOR, Sparser; PMID 29137318]; Ser78 [PhosphoSite, SIGNOR, Sparser; PMID 29137318]
- SCN2A: Thr1966 [SIGNOR; PMID 32599005]
- SCN8A: Thr1938 [SIGNOR; PMID 29642012]
- SFPQ: Thr687 [HPRD, PhosphoSite, SIGNOR, phosphoELM; PMID 20932480]
- SIGIRR: Thr372 [PhosphoSite, SIGNOR, Sparser; PMID 33400290]
- SLC6A4: Ser48 [PhosphoSite]
- SMAD1: Thr202 [PhosphoSite]
- SMAD3: Thr66 [REACH, RLIMS-P, SIGNOR, Sparser; PMID 18172167, 19114991, 20599907, 24389191, 28756206, 32210029]
- SMAD4: Thr265 [PhosphoSite, SIGNOR, Sparser; PMID 33199824, 25373906]; Thr269 [PhosphoSite, SIGNOR, Sparser; PMID 33199824, 25373906]; Thr273 [PhosphoSite, SIGNOR, Sparser; PMID 33199824, 25373906]
- SNAI1: Ser96 [PhosphoNetworks, PhosphoSite, SIGNOR, Sparser, phosphoELM; PMID 15448698, 20305697, 30404206]; Ser100 [PhosphoNetworks, PhosphoSite, SIGNOR, Sparser; PMID 15448698, 20305697, 23449453, 30404206]; Ser104 [KEA, PhosphoNetworks, PhosphoSite, REACH, SIGNOR, Sparser, phosphoELM; PMID 15647282, 15448698, 20305697, 23449453, 29147673, 30404206]; Ser107 [KEA, PhosphoNetworks, PhosphoSite, SIGNOR, Sparser, phosphoELM; PMID 15647282, 15448698, 20305697, 29147673, 30404206]; Ser111 [PhosphoNetworks, PhosphoSite, SIGNOR; PMID 15448698, 20305697]; Ser115 [PhosphoNetworks, PhosphoSite, SIGNOR; PMID 15448698, 20305697]; Ser119 [PhosphoSite, SIGNOR; PMID 15448698, 20305697]
- SNAI2: Ser92 [PhosphoSite]; Ser96 [PhosphoSite]; Ser100 [PhosphoSite]; Ser104 [PhosphoSite]
- SNCA: Ser129 [PhosphoSite, Sparser; PMID 31417394]
- SNCAIP: Ser556 [PhosphoSite, RLIMS-P, SIGNOR, Sparser; PMID 16174773, 19419700]
- SOX9: Thr236 [PhosphoSite, RLIMS-P, SIGNOR; PMID 27566146]
- SP1: Ser728 [PhosphoSite, RLIMS-P; PMID 19372209]; Ser732 [PhosphoSite]
- SPAG5: Thr111 [HPRD, PhosphoSite, SIGNOR, phosphoELM; PMID 18055457]; Thr937 [HPRD, PhosphoSite, SIGNOR, phosphoELM; PMID 18055457]; Ser974 [PhosphoSite, SIGNOR; PMID 18055457]; Thr978 [PhosphoSite, SIGNOR; PMID 18055457]
- SPI1: Ser41 [PhosphoSite, SIGNOR; PMID 33188146]; Ser140 [PhosphoSite, SIGNOR; PMID 33188146]
- SRC: Ser43 [PhosphoSite, SIGNOR, Sparser; PMID 33388549]; Ser51 [PhosphoSite, SIGNOR, Sparser; PMID 33388549]; Tyr419 [PhosphoSite]; Ser493 [PhosphoSite, SIGNOR, Sparser; PMID 33388549]
- SREBF1: Thr426 [PhosphoSite, REACH, SIGNOR, Sparser; PMID 16054087, 16825193, 19126544, 32332706]; Ser430 [PhosphoSite, REACH, SIGNOR, Sparser; PMID 16054087, 16825193, 19126544, 26759235, 32332706]; Ser434 [PhosphoSite, SIGNOR; PMID 19126544]; Thr456 [PhosphoSite]; Ser460 [PhosphoSite]; Ser464 [PhosphoSite]
- SRF: Ser224 [PhosphoSite]
- STAT2: Ser381 [PhosphoSite, SIGNOR; PMID 31843895]; Thr385 [PhosphoSite, SIGNOR; PMID 31843895]; Ser393 [PhosphoSite, SIGNOR; PMID 31843895]
- STAT3: Thr714 [PhosphoSite]; Ser727 [KEA, PhosphoSite; PMID 17570479]
- STK38: Ser6 [PhosphoSite, REACH, RLIMS-P; PMID 22142472]; Thr7 [PhosphoSite, REACH; PMID 22142472]
- STMN3: Ser60 [PhosphoSite, SIGNOR; PMID 22577147]
- SUFU: Ser342 [PhosphoSite, REACH, Sparser; PMID 21317289, 27234298, 31429406, 32826873]
- TCAP: Ser157 [PhosphoSite, SIGNOR; PMID 32937135]; Ser161 [PhosphoSite]
- TNKS: Ser978 [PhosphoSite]; Thr982 [PhosphoSite]; Ser987 [PhosphoSite]; Ser991 [PhosphoSite]
- TOP2A: Ser1361 [HPRD, PhosphoSite, SIGNOR, phosphoELM; PMID 21254166]
- TP53: Ser33 [HPRD, KEA, PhosphoSite, RLIMS-P, SIGNOR, phosphoELM; PMID 11483158, 12064478, 11709713, 16552184, 17570479, 9372954]; Ser376 [NCI-PID, PhosphoSite, REACH, phosphoELM; PMID 14744935, 23840442]
- TP53BP1: Ser166 [REACH, RLIMS-P, SIGNOR, Sparser; PMID 29328365]
- TRAF6: Thr266 [PhosphoSite, REACH, SIGNOR; PMID 30806153]
- UNG: Thr60 [KEA, PhosphoSite, SIGNOR; PMID 17570479, 27875297]; Ser64 [PhosphoSite, SIGNOR; PMID 27875297]
- USF1: Thr153 [PhosphoSite, SIGNOR; PMID 21873430]; Ser186 [PhosphoSite, SIGNOR; PMID 21873430]
- USF2: Ser155 [PhosphoSite, REACH, RLIMS-P, SIGNOR, Sparser; PMID 25238393]; Thr230 [PhosphoSite, REACH, RLIMS-P, SIGNOR, Sparser; PMID 25238393]
- VDAC1: Ser13 [PhosphoSite]; Thr107 [PhosphoSite]
- VHL: Ser68 [PhosphoSite, Sparser; PMID 20637892]
- WEE1: Ser211 [PhosphoSite, SIGNOR; PMID 24817118]
- WT1: Ser63 [PhosphoSite]; Ser67 [PhosphoSite]; Ser69 [PhosphoSite]; Ser208 [SIGNOR; PMID 33184107]
- WWTR1: Ser58 [SIGNOR; PMID 22692215]; Ser62 [SIGNOR; PMID 22692215]
- XIAP: Thr180 [PhosphoSite, SIGNOR; PMID 29678905]
- ZBTB16: Ser184 [REACH, SIGNOR; PMID 25821988]; Thr282 [REACH, SIGNOR; PMID 25821988]
- ZC3HAV1: Ser257 [REACH, SIGNOR, Sparser; PMID 22514281]; Ser267 [REACH, SIGNOR, Sparser; PMID 22514281]; Ser271 [REACH, SIGNOR, Sparser; PMID 22514281]
- ZNF281: Ser638 [PhosphoSite, REACH, SIGNOR, Sparser; PMID 29179460]
- ZNF322: Ser391 [PhosphoSite, REACH, SIGNOR; PMID 28581525]

Enzyme: GSK3B (part 2 of 2)
Protein name: Glycogen synthase kinase-3 beta